Cortical deficiency of laminin G1 impairs the AKT/GSK-3B signaling pathway and leads to defects in neurite outgrowth and neuronal migration
Cortical deficiency of laminin γ1 impairs the AKT/GSK-3β signaling pathway and leads to defects in neurite outgrowth and neuronal migration. Zu-Lin Chen, et al. Dev Biol. ;327(1):158-168. PMC2669444, F7

A. Proposed model of laminin function in neuronal migration.We hypothesize that laminin produced by migrating neurons is deposited around neuronal processes and along the radial glial fibers, and induces extension of the leading process toward the pia, and mediates glial-neuron interactions. When laminin is depleted, the leading process extension is retarded, the glial-neuron interaction is disrupted, and migration defects result. In addition, lack of laminin affects neurite growth causing abnormal neuronal morphology.B. Signaling pathways involved in laminin function in neuronal morphogenesis.Laminin binding to integrin receptors induces integrin clustering and activation, which then trigger phosphorylation of the downstream molecules such as FAK and paxillin. Integrin-associated molecules activate AKT by ILK. Activated AKT phosphorylates GSK-3β and inactivate its activity. Inactivated GSK-3β regulates microtubule assembly through molecules such as CRMP-2 to promote neurite elongation.
